D-cysteate = 2-aminoprop-2-enoate + sulfite + H(+)
Rhea reaction RHEA:43028

Participants:
- D-cysteate [D-cysteate(1-)]: CHEBI:747270; formula C3H6NO5S, charge -1
- 2-aminoprop-2-enoate [2-ammonioprop-2-enoate]: CHEBI:76565; formula C3H5NO2, charge 0; SMILES C=C([NH3+])C(=O)[O-]
- sulfite: CHEBI:17359; formula O3S, charge -2; SMILES O=S([O-])[O-]
- H(+) [hydron]: CHEBI:15378; formula H, charge 1; SMILES [H+]
Reaction SMILES (left to right): [NH3+][C@@H](CS(=O)(=O)[O-])C(=O)[O-]>>C=C([NH3+])C(=O)[O-].O=S([O-])[O-].[H+]
Status: approved, chemically balanced.
Cross-references: MetaCyc RXN-15583
Comment: RHEA:43028 part of RHEA:13441

Literature: PMID:16302849, PMID:38750791
